Organism: Bos taurus
Type: enzyme

Associated metabolites
N-Methyl-D-aspartic acid

Protein: NMDA receptor-regulated protein 2 (gene NARG2, UniProt Q0VCQ7, BMDBP02102)